TRNA-queuosine biosynthesis in Streptococcus pyogenes serotype M49 (strain NZ131)

Class: tRNA modification

Member: S-adenosylmethionine:tRNA ribosyltransferase-isomerase, gene queA (Spy49_1116), UniProt B5XM46, EC 2.4.99.17
  7-aminomethyl-7-carbaguanosine(34) in tRNA + S-adenosyl-L-methionine = epoxyqueuosine(34) in tRNA + adenine + L-methionine + 2 H(+) [RHEA:32155]
  Location: Cytoplasm
  Evidence for the pathway: by sequence model
Member: Queuine tRNA-ribosyltransferase, gene tgt (Spy49_0181), UniProt B5XJL3, EC 2.4.2.29
  7-aminomethyl-7-carbaguanine + guanosine(34) in tRNA = 7-aminomethyl-7-carbaguanosine(34) in tRNA + guanine [RHEA:24104]
  Cofactors: Zn(2+)
  Evidence for the pathway: by sequence model
